Relations between molecules in a Saccharomyces cerevisiae pathway from KEGG.
The pairs below are inferred automatically from reactions and complexes. Any citations are for those, not for the pair itself.

- Each of alpha-D-glucose 6-phosphate, alpha-D-glucose 1-phosphate is consumed under control of PGM1.
- alpha,alpha-trehalose 6-phosphate is consumed under control of TPS2.
- sucrose 6(G)-phosphate is used to produce alpha-D-glucose 6-phosphate, beta-D-fructofuranose.
- beta-D-fructofuranose 6-phosphate is used to produce ATP, beta-D-fructofuranose.
- alpha,alpha-trehalose is used to produce Glucose.
- Maltose is used to produce alpha-D-glucose [PMID 3897250, 12547908].
- alpha-D-glucose 6-phosphate is used to produce ATP, UDP, alpha,alpha-trehalose 6-phosphate, alpha-D-glucose, alpha-D-glucose 1-phosphate, sucrose 6(G)-phosphate.
- alpha-D-glucose is used to produce Maltose, starch; alpha-D-glucose 6-phosphate [PMID 1871135, 7150652, 8325892, 8786021, 9493266, 11780755].
- sucrose is used to produce alpha-D-glucose [PMID 807575, 3800897, 3897250]; beta-D-fructofuranose.
- UDP-D-glucose is used to produce UDP [PMID 9346895, 9691087, 10359825, 19699667, 20357282, 22248338]; alpha,alpha-trehalose 6-phosphate.
- alpha,alpha-trehalose 6-phosphate is used to produce alpha,alpha-trehalose.
- phosphoric acid is used to produce alpha-D-glucose 1-phosphate, amylose.
- starch is used to produce alpha-D-glucose, alpha-D-glucose 1-phosphate, amylose.
- amylose is used to produce Maltose, starch.
- beta-D-fructofuranose is used to produce beta-D-fructofuranose 6-phosphate, sucrose 6(G)-phosphate.
- alpha-D-glucose 1-phosphate is used to produce alpha-D-glucose 6-phosphate.
- Glucose is used to produce Maltose.
- UDPglucose is used to produce UDP, alpha,alpha-trehalose 6-phosphate.
- PGM1 controls production of alpha-D-glucose 1-phosphate, alpha-D-glucose 6-phosphate.
- TPS2 controls production of alpha,alpha-trehalose.
- beta-D-fructofuranose 6-phosphate reacts with ADP.
- ADP reacts with alpha-D-glucose 6-phosphate.
- alpha-D-glucose 6-phosphate reacts with UDP-D-glucose, UDPglucose, beta-D-fructofuranose.
- alpha-D-glucose reacts with Glucose, amylose.
- phosphoric acid reacts with starch.
- amylose reacts with Glucose.

Genes (2): PGM1, TPS2
Small molecules (19): ADP; ATP; Glucose; Maltose; UDP; UDP-D-glucose; UDPglucose; alpha,alpha-trehalose; alpha,alpha-trehalose 6-phosphate; alpha-D-glucose; alpha-D-glucose 1-phosphate; alpha-D-glucose 6-phosphate; amylose; beta-D-fructofuranose; beta-D-fructofuranose 6-phosphate; phosphoric acid; starch; sucrose; sucrose 6(G)-phosphate

Pathway: Starch and sucrose metabolism
Linked maps: Ascorbate and aldarate metabolism; Glycolysis / Gluconeogenesis; Pentose and glucuronate interconversions